Pathway figure: Bone Morphogenetic Protein Signaling in Cancer; Some Topics in the Recent 10 Years
Paper: Bone Morphogenetic Protein Signaling in Cancer; Some Topics in the Recent 10 Years. Shogo Ehata, et al. Front Cell Dev Biol. 2022;10:883523. PMC9174896, F2
Candidate Homo sapiens genes, from OCR of the figure and alias matching: BMP4, APC, DUSP5, ACTR2
Candidate Mus musculus genes, from OCR of the figure and alias matching: Apc, Dusp5, Actr2

Caption: Role of autocrine BMP-4 signaling in CRC. Aberrant activation of the Wnt/β-catenin pathway induces expression of BMP4 mRNA, activating endogenous BMP signaling. This endogenous signaling promotes phosphorylation of Erk MAP kinase via DUSP5 suppression, which results in survival of CRC cells. Modified from .
